aldos-2-ulose dehydratase
Rhea reaction RHEA:75407

Enzyme classification: EC 4.2.1.110, aldos-2-ulose dehydratase
Equation: 2-dehydro-D-glucose = cortalcerone + H2O
Left side:
- 2-dehydro-D-glucose [2-dehydro-D-glucopyranose]: CHEBI:16609; formula C6H10O6, charge 0; SMILES O=C1C(O)O[C@H](CO)[C@@H](O)[C@@H]1O
Right side:
- cortalcerone: CHEBI:194327; formula C6H8O5, charge 0; SMILES O=C1C=CCOC1(O)C(O)O
- H2O [water]: CHEBI:15377; formula H2O, charge 0; SMILES O
Reaction SMILES (left to right): O=C1C(O)O[C@H](CO)[C@@H](O)[C@@H]1O>>O=C1C=CCOC1(O)C(O)O.[H]O[H]
Status: approved, chemically balanced.
Cross-references: MetaCyc RXN-16610
Comment: The coupled reaction with glucose 2-oxidase is also published in: J. Volc, E. Kubfitovfi, P. Sedmera, G. Daniel, and J. Gabriel. Pyranose oxidase and pyranosone dehydratase: enzymes responsible for conversion of D-glucose to cortalcerone by the basidiomycete Phanerochaete chrysosporium. Arch Microbiol (1991) 156:297-301 DOI: 10.1007/BF0026300

Enzymes curated in Swiss-Prot (1 proteins, 1 organisms):
- Phanerodontia chrysosporium (White-rot fungus) (Sporotrichum pruinosum): Aldos-2-ulose dehydratase (P84193; physiological direction left-to-right; experimental; PMID:15716041, PMID:8352649)

Literature: PMID:8352649, PMID:15716041
